Reactions and enzymes of one metabolic pathway
- phospholipase A2 (EC 3.1.1.4) [Homo sapiens ABHD3, PLA2G1B, PLA2G4A, PLA2G4B, PLA2G4C, PLA2G4D, PLA2G4E, PLA2G4F, PLA2G3, PLA2G5, PLA2G2A, PLA2G2D; Mus musculus Abhd3, Pla2g1b, Pla2g4a, Pla2g4b, Pla2g4c, Pla2g4d, Pla2g4e, Pla2g4f, Pla2g3, Pla2g5, Pla2g2a, Pla2g2c; Saccharomyces cerevisiae S288C LPL1; Escherichia coli K-12 pldA; Arabidopsis thaliana PLA2-ALPHA, PLA2-BETA, PLA2-GAMMA, PLA2-DELTA]: [glycerolipid]-(4Z,7Z,10Z,13Z,16Z,19Z)-docosahexaenoate + H2O = (4Z,7Z,10Z,13Z,16Z,19Z)-docosahexaenoate + glycerolipid + H+
   note: natural substrates
   ids: MetaCyc RXN-16138
- arachidonate 12-lipoxygenase (EC 1.13.11.31) [Homo sapiens ALOX12, ALOX15; Mus musculus Alox12, Alox15, Alox12e]: (4Z,7Z,10Z,13Z,16Z,19Z)-docosahexaenoate + dioxygen = (14S)-HpDHA
   note: natural substrates
   ids: MetaCyc RXN-23009
- arachidonate 12-lipoxygenase (EC 1.13.11.31) [Homo sapiens ALOX12, ALOX15; Mus musculus Alox12, Alox15, Alox12e]: (14S)-HpDHA = (13S,14S)-epoxy-maresin + H2O
   note: natural substrates
   ids: MetaCyc RXN-23010
- soluble epoxide hydrolase (EC 3.3.2.10) [Homo sapiens EPHX3, EPHX2; Mus musculus Ephx3, Ephx2; Saccharomyces cerevisiae S288C LAP2; Arabidopsis thaliana LKHA4]: (13S,14S)-epoxy-maresin + H2O = maresin 2
   note: natural substrates
   ids: MetaCyc RXN-23019
- soluble epoxide hydrolase (EC 3.3.2.10) [Homo sapiens EPHX3, EPHX2; Mus musculus Ephx3, Ephx2; Saccharomyces cerevisiae S288C LAP2; Arabidopsis thaliana LKHA4]: (13S,14S)-epoxy-maresin + H2O = maresin 1
   note: natural substrates
   ids: MetaCyc RXN-23020
Gene names in square brackets are Swiss-Prot proteins with that EC number.

Pathway: maresin biosynthesis (MetaCyc pathway; reactions matched in BKMS-react)